Cranial neural crest cell migration enabled by sema3e Drer and chd7 Drer
GO-CAM causal activity model. Organism: Danio rerio.

Activities:
1. activity of sema3e [mutant phenotype: PMID 31464029]
   is causally upstream of or within neural crest cell migration [mutant phenotype: PMID 31464029]

2. activity of chd7 [mutant phenotype: PMID 31464029]
   is causally upstream of or within neural crest cell migration [mutant phenotype: PMID 31464029]

Gene products: chd7, sema3e